Relations of Homo sapiens SUN2 in Comparative Toxicogenomics Database, through Pathway Commons
This database curates links between chemicals and genes. Its gene-to-gene pairs are inferred by rule, often only because both genes are linked to the same chemical, so the cited papers may not show a direct effect.

SUN2 has its expression controlled by INS [PMID 28628672]; PPARG [PMID 16197558]; TP53 [PMID 19363521].
SUN2 is affected by (-)-demecolcine [PMID 23649840]; 2,3,7,8-tetrachlorodibenzodioxine [PMID 21632981, 33387578]; 3-isobutyl-1-methyl-7H-xanthine [PMID 28628672]; 4,4'-sulfonyldiphenol [PMID 28628672]; 5-aza-2'-deoxycytidine [PMID 19363521]; Bisphenol B [PMID 34186270]; Copper [PMID 24690739]; FR900359 [PMID 37730182]; Vincristine [PMID 23649840]; Vitamin E [PMID 19244175]; acetylsalicylic acid [PMID 11906190]; aristolochic acid A [PMID 33212167]; benzo[a]pyrene [PMID 32234424]; bisphenol A [PMID 28628672, 29275510, 31601247, 34186270]; butanal [PMID 26079696]; caffeine [PMID 35688186]; ciglitazone [PMID 16197558]; cisplatin [PMID 27594783]; coumarin [PMID 35688186]; dexamethasone [PMID 28628672]; disulfiram [PMID 24690739]; doxorubicin [PMID 29803840]; indometacin [PMID 28628672]; ivermectin [PMID 32959892]; perfluorononanoic acid [PMID 25812627].
SUN2 is affected by perfluorooctane-1-sulfonic acid [PMID 25812627]; perfluorooctanoic acid [PMID 25812627]; potassium dichromate [PMID 23718831]; silicon dioxide [PMID 25895662]; sodium arsenite [PMID 34032870]; sulindac [PMID 11906190]; temozolomide [PMID 31758290]; valproic acid [PMID 25979313, 29154799].